Reaction: NAD+ + Methylcrotyl alcohol <-> NADH + H+ + Methylcrotyl aldehyde (SABIO-RK)
MetaNetX Reaction: MNXR133666

Homo sapiens: alcohol dehydrogenase (EC 1.1.1.1), ADH5 (P11766). Source: Hydrophobic anion activation of human liver chi chi alcohol dehydrogenase (PMID 2043614).
  - H+ + Methylcrotyl aldehyde + NADH => Methylcrotyl alcohol + NAD+; tissue liver; activated by Pentanoate; cofactor Zn2+; rate law Activation; pH 7.5, 25 °C; concentration(NADH) 0.00023 M, Activation constant(Pentanoate) 0.005 M, concentration(Pentanoate) 0 to 0.05 M
  - Methylcrotyl alcohol + NAD+ => NADH + Methylcrotyl aldehyde + H+; tissue liver; cofactor Zn2+; rate law Sequential Bi Bi; pH 10, 25 °C; Km(NAD+) 3.7e-05 ± 4e-06 M, Kd(NAD+) 0.0002 ± 3e-05 M, concentration(NAD+) 0.0004 to 0.01 M, kcat 6.333 ± 0.5 s^-1, concentration(Methylcrotyl alcohol) 0.005 to 0.05 M, Km(Methylcrotyl alcohol) 0.0058 ± 0.0008 M
  - NAD+ + Methylcrotyl alcohol => NADH + H+ + Methylcrotyl aldehyde; tissue liver; activated by Pentanoate; cofactor Zn2+; rate law Sequential Bi Bi; pH 10, 25 °C; Km(NAD+) 3.8e-05 ± 8e-06 M, Kd(NAD+) 0.000146 ± 5.5e-05 M, kcat 5.833 ± 0.3333 s^-1, concentration(NAD+) 0.0004 to 0.01 M, concentration(Methylcrotyl alcohol) 0.005 to 0.05 M, concentration(Pentanoate) 0.02 M, Km(Methylcrotyl alcohol) 0.002 ± 0.0005 M
Mesocricetus auratus: alcohol dehydrogenase (EC 1.1.1.1). Source: Isolation and characterization of three alcohol dehydrogenase isozymes from Syrian golden hamsters (PMID 8730210).
  - Methylcrotyl alcohol + NAD+ => Methylcrotyl aldehyde + H+ + NADH; tissue liver; rate law Michaelis-Menten; pH 10, 25 °C; concentration(NAD+) 0.0024 M, kcat/Km(Methylcrotyl alcohol) 5.167e+04 M^-1 s^-1, Km(Methylcrotyl alcohol) 6e-05 M, concentration(unknown compound) 1e-09 to 1e-08 M, kcat 3 s^-1
  - Methylcrotyl alcohol + NAD+ => H+ + NADH + Methylcrotyl aldehyde; tissue liver; rate law Michaelis-Menten; pH 10, 25 °C; kcat/Km(Methylcrotyl alcohol) 1.2e+05 M^-1 s^-1, concentration(unknown compound) 1e-09 to 1e-08 M, concentration(NAD+) 0.0024 M, kcat 2.633 s^-1, Km(Methylcrotyl alcohol) 2e-05 M
  - NAD+ + Methylcrotyl alcohol => NADH + Methylcrotyl aldehyde + H+; tissue testis; rate law Michaelis-Menten; pH 10, 25 °C; Km(Methylcrotyl alcohol) 0.0023 M, concentration(unknown compound) 1e-09 to 1e-08 M, kcat 8.583 s^-1, concentration(NAD+) 0.0024 M, kcat/Km(Methylcrotyl alcohol) 3667 M^-1 s^-1